Organism: Burkholderia pseudomallei (strain K96243)

Member: 1,4-alpha-glucan branching enzyme GlgB, gene glgB (BPSL2076), UniProt Q63T91, EC 2.4.1.18
  Transfers a segment of a (1->4)-alpha-D-glucan chain to a primary hydroxy group in a similar glucan chain.
  Evidence for the pathway: by sequence model

Pathway: glycogen biosynthesis (glycan biosynthesis) in Burkholderia pseudomallei (strain K96243).
